One subsystem of Zhuang2011 - Ecoli FBA with membrane economics (BioModels MODEL1105030000), a genome-scale metabolic model of Escherichia coli: 9 reactions and 36 genes.

1. acetate kinase, EC 2.7.2.1, 2.7.2.15
   Acetate + ATP ⇌ Acetyl-phosphate + ADP  (cytoplasm)
   Genes: tdcD [b3115] or ackA [b2296] or purT [b1849]

2. phosphotransacetylase, EC 2.3.1.8
   Acetyl-CoA + Phosphate ⇌ Acetyl-phosphate + Coenzyme-A  (cytoplasm)
   Genes: pta [b2297] or eutD [b2458]

3. acetaldehyde dehydrogenase acetylating, EC 1.2.1.10
   Acetaldehyde + Coenzyme-A + Nicotinamide-adenine-dinucleotide ⇌ Acetyl-CoA + H + Nicotinamide-adenine-dinucleotide--reduced  (cytoplasm)
   Genes: mhpF [b0351] or adhE [b1241]

4. alcohol dehydrogenase ethanol, EC 1.1.1.1, 1.1.1.71
   Ethanol + Nicotinamide-adenine-dinucleotide ⇌ Acetaldehyde + H + Nicotinamide-adenine-dinucleotide--reduced  (cytoplasm)
   Genes: frmA [b0356] or adhP [b1478] or adhE [b1241]

5. D lactate dehydrogenase, EC 1.1.1.28
   D-Lactate + Nicotinamide-adenine-dinucleotide ⇌ H + Nicotinamide-adenine-dinucleotide--reduced + Pyruvate  (cytoplasm)
   Genes: dld [b2133] or ldhA [b1380]

6. pyruvate formate lyase, EC 2.3.1.54
   Coenzyme-A + Pyruvate → Acetyl-CoA + Formate  (cytoplasm)
   Genes: ((pflA [b0902] and pflB [b0903]) and grcA [b2579]) or (pflA [b0902] and pflB [b0903]) or (pflA [b0902] and tdcE [b3114]) or (pflD [b3951] and pflC [b3952])

7. Formate hydrogen lyase
   Formate + H → CO2 + H2  (cytoplasm)
   Genes: (fdhF [b4079] and (hyfA [b2481] and hyfB [b2482] and hyfC [b2483] and hyfD [b2484] and hyfE [b2485] and hyfF [b2486] and hyfG [b2487] and hyfH [b2488] and hyfI [b2489] and hyfJ [b2490])) or (fdhF [b4079] and (hycG [b2719] and hycF [b2720] and hycE [b2721] and hycD [b2722] and hycC [b2723] and hycB [b2724])) Closed in the default model.

8. acetyl CoA synthetase, EC 6.2.1.1
   Acetate + ATP + Coenzyme-A → Acetyl-CoA + AMP + Diphosphate  (cytoplasm)
   Genes: acs [b4069]

9. oxaloacetate decarboxylase, EC 1.1.1.38, 1.1.1.40, 4.1.1.3
   H + Oxaloacetate → CO2 + Pyruvate  (cytoplasm)
   Genes: eda [b1850]

Genes: mhpF, adhE, tdcD, ackA, purT, acs, frmA, adhP, fdhF, hyfA, hyfB, hyfC, hyfD, hyfE, hyfF, hyfG, hyfH, hyfI, hyfJ, hycG, hycF, hycE, hycD, hycC, hycB, dld, ldhA, eda, pflA, pflB, grcA, tdcE, pflD, pflC, pta, eutD

Subsystem: Pyruvate Metabolism